Pathway figure: Intestinal organoid cell metabolism in Lgr5-GFP+cells (green) and differentiated cells
Paper: A deeper understanding of intestinal organoid metabolism revealed by combining fluorescence lifetime imaging microscopy (FLIM) and extracellular flux analyses. Irina A. Okkelman, et al. Redox Biol. 2020 Feb;30:101420. PMC6957829, F6

Caption: Schematic representation of the intestinal organoid cell metabolism in Lgr5-GFP+cells (green) and differentiated cells. TCA – tricarboxylic acid cycle; PPP – pentose phosphate pathway; CYP450 – intestinal cytochromes P450. (For interpretation of the references to color in this figure legend, the reader is referred to the Web version of this article.)
